MNXR137531: methyl-citrate-synthase

Reaction: propanoyl-CoA (MNXM1364266) + oxaloacetate (MNXM46) + H2O (WATER) = CoA (MNXM727276) + Methyl-Citrate (MNXM92457)
Not balanced or not checked.
Compounds:
- propanoyl-CoA (MNXM1364266; chebi:57392), C24H36N7O17P3S, charge -4, SMILES CCC(=O)SCCNC(=O)CCNC(=O)[C@H](O)C(C)(C)COP(=O)([O-])OP(=O)([O-])OC[C@H]1O[C@@H](N2C=NC3=C2N=CN=C3N)[C@H](O)[C@@H]1OP(=O)([O-])[O-]
- oxaloacetate (MNXM46; chebi:16452), C4H2O5, charge -2, SMILES O=C([O-])CC(=O)C(=O)[O-]
- H2O (WATER; mnx:WATER), H2O, charge 0, SMILES [H]O[H]
- CoA (MNXM727276; chebi:57287), C21H32N7O16P3S, charge -4, SMILES CC(C)(COP(=O)([O-])OP(=O)([O-])OC[C@H]1O[C@@H](N2C=NC3=C2N=CN=C3N)[C@H](O)[C@@H]1OP(=O)([O-])[O-])[C@@H](O)C(=O)NCCC(=O)NCCS
- Methyl-Citrate (MNXM92457; seedM:cpd16960)

The same reaction in each source database:
- ModelSEED rxn13489 (methyl-citrate-synthase; MCS): H2O + Oxaloacetate + Propionyl-CoA = CoA + H+ + Methyl-Citrate
